A mathematical model

Component membrane
  values: V = -92.8915 millivolt, R = 8314.47 joule per kilomole kelvin, T = 310 kelvin, F = 96485.3 coulomb per mole, Cm = 9.5e-05 microF, stim_duration = 0.002 second, stim_amplitude = -6 nanoA
  i_Stim = {stim_amplitude if time >= 0.05 and time <= 0.05 + stim_duration; otherwise 0}
  d(V)/dtime = (-1) / Cm * (i_Stim + i_K1 + i_to + i_Kr + i_Ks + i_NaK + i_Na + i_b_Na + i_p_Na + i_Ca_L_Na_cyt + i_Ca_L_Na_ds + i_NaCa_cyt + i_NaCa_ds + i_Ca_L_Ca_cyt + i_Ca_L_Ca_ds + i_Ca_L_K_cyt + i_Ca_L_K_ds + i_b_Ca)
Component reversal_potentials
  values: P_kna = 0.03
  E_Na = R * T / F * ln(Na_o / Na_i)
  E_K = R * T / F * ln(K_o / K_i)
  E_Ks = R * T / F * ln((K_o + P_kna * Na_o) / (K_i + P_kna * Na_i))
  E_Ca = 0.5 * R * T / F * ln(Ca_o / Ca_i)
  E_mh = R * T / F * ln((Na_o + 0.12 * K_o) / (Na_i + 0.12 * K_i))
Component time_independent_potassium_current
  values: K_mk1 = 10 millimolar, g_K1 = 0.5 microS
  i_K1 = g_K1 * K_o / (K_o + K_mk1) * (V - E_K) / (1 + exp((V - E_K - 10) * F * 1.25 / (R * T)))
Component rapid_delayed_rectifier_potassium_current
  values: g_Kr1 = 0.0028 microS, g_Kr2 = 0.0017 microS
  i_Kr = (g_Kr1 * xr1 + g_Kr2 * xr2) * 1 / (1 + exp((V + 9) / 22.4)) * (V - E_K)
Component rapid_delayed_rectifier_potassium_current_xr1_gate
  values: xr1 = 1.02e-05
  alpha_xr1 = 50 / (1 + exp((-(V - 5)) / 9))
  beta_xr1 = 0.05 * exp((-(V - 20)) / 15)
  d(xr1)/dtime = alpha_xr1 * (1 - xr1) - beta_xr1 * xr1
Component rapid_delayed_rectifier_potassium_current_xr2_gate
  values: xr2 = 2e-07
  alpha_xr2 = 50 / (1 + exp((-(V - 5)) / 9))
  beta_xr2 = 0.4 * exp(-((V + 30) / 30)^3)
  d(xr2)/dtime = alpha_xr2 * (1 - xr2) - beta_xr2 * xr2
Component slow_delayed_rectifier_potassium_current
  values: g_Ks = 0.0016 microS
  i_Ks = g_Ks * xs^2 * (V - E_Ks)
Component slow_delayed_rectifier_potassium_current_xs_gate
  values: xs = 0.0006469
  alpha_xs = 14 / (1 + exp((-(V - 40)) / 9))
  beta_xs = 1 * exp((-V) / 45)
  d(xs)/dtime = alpha_xs * (1 - xs) - beta_xs * xs
Component fast_sodium_current
  values: g_Na = 0.5 microS
  i_Na = g_Na * m^3 * h * (V - E_mh)
Component fast_sodium_current_m_gate
  values: m = 0.0016111, delta_m = 1e-05 millivolt
  E0_m = V + 41
  alpha_m = {2000 if abs(E0_m) < delta_m; otherwise 200 * E0_m / (1 - exp((-0.1) * E0_m))}
  beta_m = 8000 * exp((-0.056) * (V + 66))
  d(m)/dtime = alpha_m * (1 - m) - beta_m * m
Component fast_sodium_current_h_gate
  values: h = 0.994456, shift_h = 0 millivolt
  alpha_h = 20 * exp((-0.125) * (V + 75 - shift_h))
  beta_h = 2000 / (1 + 320 * exp((-0.1) * (V + 75 - shift_h)))
  d(h)/dtime = alpha_h * (1 - h) - beta_h * h
Component persistent_sodium_current
  values: g_pna = 0.0027 microS
  i_p_Na = g_pna * 1 / (1 + exp((-(V + 52)) / 8)) * (V - E_Na)
Component sodium_background_current
  values: g_bna = 0.0006 microS
  i_b_Na = g_bna * (V - E_Na)
Component L_type_Ca_channel
  values: P_Ca_L = 1 nanoA per millimolar, P_CaK = 0.002, P_CaNa = 0.01, KCaChoff = 0.01 millimolar, Kmdsinact = 0.001 millimolar, FrICa = 0.7
  i_Ca_L_Ca_cyt = (1 - FrICa) * 4 * P_Ca_L * d * CaChoncyt * (V - 50) * F / (R * T) / (1 - exp((-(V - 50)) * F * 2 / (R * T))) * (Ca_i * exp(100 * F / (R * T)) - Ca_o * exp((-(V - 50)) * F * 2 / (R * T)))
  i_Ca_L_K_cyt = (1 - FrICa) * P_CaK * P_Ca_L * d * CaChoncyt * (V - 50) * F / (R * T) / (1 - exp((-(V - 50)) * F / (R * T))) * (K_i * exp(50 * F / (R * T)) - K_o * exp((-(V - 50)) * F / (R * T)))
  i_Ca_L_Na_cyt = (1 - FrICa) * P_CaNa * P_Ca_L * d * CaChoncyt * (V - 50) * F / (R * T) / (1 - exp((-(V - 50)) * F / (R * T))) * (Na_i * exp(50 * F / (R * T)) - Na_o * exp((-(V - 50)) * F / (R * T)))
  i_Ca_L_Ca_ds = FrICa * 4 * P_Ca_L * d * CaChonds * (V - 50) * F / (R * T) / (1 - exp((-(V - 50)) * F * 2 / (R * T))) * (Ca_i * exp(100 * F / (R * T)) - Ca_o * exp((-(V - 50)) * F * 2 / (R * T)))
  i_Ca_L_K_ds = FrICa * P_CaK * P_Ca_L * d * CaChonds * (V - 50) * F / (R * T) / (1 - exp((-(V - 50)) * F / (R * T))) * (K_i * exp(50 * F / (R * T)) - K_o * exp((-(V - 50)) * F / (R * T)))
  i_Ca_L_Na_ds = FrICa * P_CaNa * P_Ca_L * d * CaChonds * (V - 50) * F / (R * T) / (1 - exp((-(V - 50)) * F / (R * T))) * (Na_i * exp(50 * F / (R * T)) - Na_o * exp((-(V - 50)) * F / (R * T)))
  i_Ca_L = i_Ca_L_Ca_cyt + i_Ca_L_K_cyt + i_Ca_L_Na_cyt + i_Ca_L_Ca_ds + i_Ca_L_K_ds + i_Ca_L_Na_ds
Component L_type_Ca_channel_d_gate
  values: d = 0, speed_d = 3
  E0_d = V + 24 - 5
  alpha_d = {120 if abs(E0_d) < 0.0001; otherwise 30 * E0_d / (1 - exp((-E0_d) / 4))}
  beta_d = {120 if abs(E0_d) < 0.0001; otherwise 12 * E0_d / (exp(E0_d / 10) - 1)}
  d(d)/dtime = speed_d * (alpha_d * (1 - d) - beta_d * d)
Component L_type_Ca_channel_f_gate
  values: f = 0, speed_f = 0.3, delta_f = 0.0001 millivolt
  E0_f = V + 34
  alpha_f = {25 if abs(E0_f) < delta_f; otherwise 6.25 * E0_f / (exp(E0_f / 4) - 1)}
  beta_f = 12 / (1 + exp((-1) * (V + 34) / 4))
  CaChoffcyt = Ca_i / (KCaChoff + Ca_i)
  d(f)/dtime = (120 * (1 - f) * CaChoffcyt + (1 - f) * (1 - CaChoffcyt)) * speed_f * beta_f - alpha_f * f
  CaChoncyt = (1 - f) * (1 - CaChoffcyt)
  CaChoffds = Ca_ds / (Kmdsinact + Ca_ds)
  CaChonds = (1 - f) * (1 - CaChoffds)
Component calcium_background_current
  values: g_bca = 0.00025 microS
  i_b_Ca = g_bca * (V - E_Ca)
Component transient_outward_current
  values: g_to = 0.005 microS, g_tos = 0
  i_to = g_to * (g_tos + s * (1 - g_tos)) * r * (V - E_K)
Component transient_outward_current_s_gate
  values: s = 0.994865
  alpha_s = 0.033 * exp((-V) / 17)
  beta_s = 33 / (1 + exp((-0.125) * (V + 10)))
  d(s)/dtime = alpha_s * (1 - s) - beta_s * s
Component transient_outward_current_r_gate
  values: r = 0
  d(r)/dtime = 333 * (1 / (1 + exp((-(V + 4)) / 5)) - r)
Component sodium_potassium_pump
  values: i_NaK_max = 0.7 nanoA, K_mK = 1 millimolar, K_mNa = 40 millimolar
  i_NaK = i_NaK_max * K_o / (K_mK + K_o) * Na_i / (K_mNa + Na_i)
Component sodium_calcium_exchanger
  values: k_NaCa = 0.0005 nanoA, n_NaCa = 3, d_NaCa = 0, gamma = 0.2, FRiNaCa = 0.001
  i_NaCa_cyt = (1 - FRiNaCa) * k_NaCa * (exp(gamma * (n_NaCa - 2) * V * F / (R * T)) * Na_i^n_NaCa * Ca_o - exp((gamma - 1) * (n_NaCa - 2) * V * F / (R * T)) * Na_o^n_NaCa * Ca_i) / ((1 + d_NaCa * (Ca_i * Na_o^n_NaCa + Ca_o * Na_i^n_NaCa)) * (1 + Ca_i / 0.0069))
  i_NaCa_ds = FRiNaCa * k_NaCa * (exp(gamma * (n_NaCa - 2) * V * F / (R * T)) * Na_i^n_NaCa * Ca_o - exp((gamma - 1) * (n_NaCa - 2) * V * F / (R * T)) * Na_o^n_NaCa * Ca_ds) / ((1 + d_NaCa * (Ca_ds * Na_o^n_NaCa + Ca_o * Na_i^n_NaCa)) * (1 + Ca_ds / 0.0069))
  i_NaCa = i_NaCa_cyt + i_NaCa_ds
Component sarcoplasmic_reticulum_calcium_pump
  values: K_cyca = 0.0003 millimolar, K_xcs = 0.4, K_srca = 0.5 millimolar, alpha_up = 0.4 millimolar per second, beta_up = 0.03 millimolar per second
  K_1 = K_cyca * K_xcs / K_srca
  K_2 = Ca_i + Ca_up * K_1 + K_cyca * K_xcs + K_cyca
  i_up = Ca_i / K_2 * alpha_up - Ca_up * K_1 / K_2 * beta_up
Component calcium_translocation
  i_trans = 50 * (Ca_up - Ca_rel)
Component calcium_release
  values: K_leak_rate = 0.05 per second, K_m_rel = 250 per second, K_m_Ca_cyt = 0.0005 millimolar, K_m_Ca_ds = 0.01 millimolar, ActFrac = 0.0049039, ProdFrac = 0.695065
  VoltDep = exp(0.08 * (V - 40))
  CaiReg = Ca_i / (Ca_i + K_m_Ca_cyt)
  CadsReg = Ca_ds / (Ca_ds + K_m_Ca_ds)
  RegBindSite = CaiReg + (1 - CaiReg) * CadsReg
  ActRate = 0 * VoltDep + 90 * RegBindSite^2
  InactRate = 60 + 500 * RegBindSite^2
  SpeedRel = {5 if V < -50; otherwise 1}
  PrecFrac = 1 - ActFrac - ProdFrac
  d(ActFrac)/dtime = PrecFrac * SpeedRel * ActRate - ActFrac * SpeedRel * InactRate
  d(ProdFrac)/dtime = ActFrac * SpeedRel * InactRate - SpeedRel * 1 * ProdFrac
  i_rel = ((ActFrac / (ActFrac + 0.25))^2 * K_m_rel + K_leak_rate) * Ca_rel
Component extracellular_sodium_concentration
  values: Na_o = 140 millimolar
Component intracellular_sodium_concentration
  values: Na_i = 7.67135 millimolar
  d(Na_i)/dtime = (-1) / (1 * V_i * F) * (i_Na + i_p_Na + i_b_Na + 3 * i_NaK + 3 * i_NaCa_cyt + i_Ca_L_Na_cyt + i_Ca_L_Na_ds)
Component extracellular_calcium_concentration
  values: Ca_o = 2 millimolar
Component extracellular_potassium_concentration
  values: K_o = 4 millimolar
Component intracellular_potassium_concentration
  values: K_i = 136.175 millimolar
  d(K_i)/dtime = (-1) / (1 * V_i * F) * (i_K1 + i_Kr + i_Ks + i_Ca_L_K_cyt + i_Ca_L_K_ds + i_to - 2 * i_NaK)
Component intracellular_calcium_concentration
  values: Ca_i = 1.49e-05 millimolar, Ca_ds = 2.7e-06 millimolar, Ca_up = 0.36963 millimolar, Ca_rel = 0.646049 millimolar, Ca_Calmod = 0.0005841 millimolar, Ca_Trop = 0.0003732 millimolar, Calmod = 0.02 millimolar, Trop = 0.05 millimolar, alpha_Calmod = 100000 per millimolar second, beta_Calmod = 50 per second, alpha_Trop = 100000 per millimolar second, beta_Trop = 200 per second, radius = 12 micrometre, length = 74 micrometre, V_ds_ratio = 0.1, V_rel_ratio = 0.1, V_e_ratio = 0.4, V_up_ratio = 0.01, Kdecay = 10 per second
  V_Cell = 3.14159 * (radius / 1000)^2 * length / 1000
  V_i_ratio = 1 - V_e_ratio - V_up_ratio - V_rel_ratio
  V_i = V_Cell * V_i_ratio
  d(Ca_i)/dtime = (-1) / (2 * 1 * V_i * F) * (i_Ca_L_Ca_cyt + i_b_Ca - 2 * i_NaCa_cyt - 2 * i_NaCa_ds) + Ca_ds * V_ds_ratio * Kdecay + i_rel * V_rel_ratio / V_i_ratio - d(Ca_Calmod)/dtime - d(Ca_Trop)/dtime - i_up
  d(Ca_ds)/dtime = (-1) * i_Ca_L_Ca_ds / (2 * 1 * V_ds_ratio * V_i * F) - Ca_ds * Kdecay
  d(Ca_up)/dtime = V_i_ratio / V_up_ratio * i_up - i_trans
  d(Ca_rel)/dtime = V_up_ratio / V_rel_ratio * i_trans - i_rel
  d(Ca_Calmod)/dtime = alpha_Calmod * Ca_i * (Calmod - Ca_Calmod) - beta_Calmod * Ca_Calmod
  d(Ca_Trop)/dtime = alpha_Trop * Ca_i * (Trop - Ca_Trop) - beta_Trop * Ca_Trop

This is A model of the guinea-pig ventricular cardiac myocyte incorporating a transverse-axial tubular system (CellML model, repository biosimulations/biosimulations-physiome).

Publication: PMID 9487284

This CellML model is known to run in both COR and OpenCell to recreate the original results. The units have been checked and they are consistent. Note, this version of the model is the 'BASIC' parameterisation of the model, and has a single stimulus.
This CellML model is a description of the Noble 2000 (N2K) guinea pig ventricular cell model. N2K is an updated version of the model published by Noble et al. in 1998, in which the voltage-sensitive L-type Ca2+ current (ICaL) and the Ca2+ dynamics have been refined.
Noble, Carghese, Kohl and Noble's 1998 guinea pig ventricular cell model incorporates a diadic space, IKr and IKs currents, and length and tension dependent processes.
The original 1998 paper reference is cited below:
Improved guinea-pig ventricular cell model incorporating a diadic space, IKr and IKs, and length- and tension-dependent processes, Denis Noble, Anthony Varghese, Peter Kohl and Penelope Noble, 1998, Can J Cardiol , 14, 123-134. PubMed ID: 9487284
Paper reference is in which the current model is described:
Cellular Open Resource (COR): current status and future directions, Alan Garny, Denis Noble, Peter J. Hunter and Peter Kohl, 2009, Philisophical Transactions of the Royal Society (accepted)